tRNA pseudouridine synthase B (truB, b3166, UniProt P60340); also called Protein p35, tRNA pseudouridine 55 synthase, Psi55 synthase, tRNA pseudouridylate synthase, tRNA-uridine isomerase

Organism: Escherichia coli K-12 MG1655
EC: 5.4.99.25
Location: Cytoplasmic
General function: Translation, ribosomal structure and biogenesis
Specific function: Responsible for synthesis of pseudouridine from uracil- 55 in the psi GC loop of transfer RNAs

Gene Ontology:
Function: binding; catalytic activity; intramolecular transferase activity; isomerase activity; nucleic acid binding; pseudouridine synthase activity; RNA binding
Process: cellular macromolecule metabolic process; macromolecule metabolic process; metabolic process; pseudouridine synthesis; RNA metabolic process; RNA modification; RNA processing

References:
PMID 9278503, PMID 11142385, PMID 15581587, PMID 16738553, PMID 11779468, PMID 7489483, PMID 14566049, PMID 10529181, PMID 2849753, PMID 10924141